# acyl-CoA:phosphatidyl-myo-inositol-monomannoside acyltransferase
KEGG reaction R12039

Equation
Acyl-CoA + Phosphatidyl-myo-inositol monomannoside <=> CoA + Triacylated phosphatidyl-myo-inositol monomannoside

Compounds
- CoA (C00010, C21H36N7O16P3S)
- Acyl-CoA (C00040, C22H35N7O17P3SR)

Pathways
- Lipoarabinomannan (LAM) biosynthesis (map00571)
- Metabolic pathways (map01100)

Enzymes
- phosphatidylinositol dimannoside acyltransferase (EC 2.3.1.265)

Orthologs
- phosphatidylinositol dimannoside acyltransferase (ptfP1, K22311)

Comment
- Same as: R11782
